Regulated entity: CHAC2
Type: protein
Organism: Homo sapiens
Identifier: Q8WUX2
Protein name: Glutathione-specific gamma-glutamylcyclotransferase 2

Curated causal relations that act on it:
- miR-223-5p (microRNA) destabilizes CHAC2 by post transcriptional regulation.
  Evidence (PMID 39854306; Homo sapiens, HEK-293 cell): Overexpression of miR-223-5p in BMSCs inhibited hypoxia-induced apoptosis and activated the Wnt/β-catenin pathway by directly targeting CHAC2.